Model depicting the role of the proteasome in governing morphogenesis
The Proteasome Governs Fungal Morphogenesis via Functional Connections with Hsp90 and cAMP-Protein Kinase A Signaling. Saif Hossain, et al. mBio. 2020 Mar-Apr;11(2):e00290-20. PMC7175089, F6

Model depicting the role of the proteasome in governing morphogenesis. Hsp90 and its cochaperone Sgt1 physically interact with Cyr1, keeping it in an inactive conformation, repressing the cAMP-PKA signaling cascade. Hsp90 also binds Hsf1, which represses Hsf1 function. Inhibition of the proteasome leads to an accumulation of ubiquitinated, misfolded proteins that overwhelm the functional capacity of Hsp90, thereby relieving the repression on Hsf1 and the cAMP-PKA pathway, inducing the HSR and morphogenesis, respectively. The proteasome could also affect the cAMP-PKA pathway through additional mechanisms that are independent of Hsp90.
